One subsystem of iRC1080, a genome-scale metabolic model of Chlamydomonas reinhardtii: 7 reactions and 1 gene.

1. Udp intracellular transport, golgi
   H+ [cytosol] + UDP [cytosol] ⇌ UDP [golgi apparatus]

2. Protein-linked hydroxyproline transport (Golgi)
   Trans 4 Hydroxy L proline [cytosol] ⇌ Trans 4 Hydroxy L proline [golgi apparatus]

3. S-Adenosylhomocysteine transport, Golgi
   S-Adenosyl-L-homocysteine [cytosol] ⇌ S-Adenosyl-L-homocysteine [golgi apparatus]

4. S-Adenosyl-L-methionine transport (Golgi)
   S-Adenosyl-L-methionine [cytosol] ⇌ S-Adenosyl-L-methionine [golgi apparatus]

5. Proton transport, Golgi
   H+ [golgi apparatus] ⇌ H+ [cytosol]

6. UDP-arabinose transport (Golgi)
   UDP-L-arabinose [cytosol] ⇌ UDP-L-arabinose [golgi apparatus]

7. UDPgalactose transport  Golgi apparatus
   UDPgalactose [cytosol] ⇌ UDPgalactose [golgi apparatus]
   Genes: CRv4_Au5_s46_g11918_t1

Subsystem: Transport, Golgi